Mrgpra6
Organism: Mus musculus
Protein name: Mas-related G protein-coupled receptor member A6

Ligands in cell-cell communication lists:
1. Adm (Pro-adrenomedullin): listed by OmniPath ligrecextra; stimulation; PMID 16111673, 34789875, 15823563
2. Cort (Cortistatin): listed by OmniPath ligrecextra; stimulation; PMID 34789875, 34789874, 12915402, 16111673
3. Penk (Proenkephalin-A): listed by OmniPath ligrecextra; stimulation; PMID 15163697, 11850634, 23396314, 37591889